Type: small molecule
Organism: Homo sapiens

Targets:
1. [this small molecule] up-regulates the quantity of (6R)-5,10-methylenetetrahydrofolate(2-) (small molecule) as its precursor. PMID 32439610

Regulator: (6S)-5,6,7,8-tetrahydrofolate(2-)
Identifier: CHEBI:57453